Pathway: riboflavin biosynthesis
Organism: Saccharophagus degradans (strain 2-40 / ATCC 43961 / DSM 17024)

Class: Cofactor biosynthesis

Sub-pathway: 5-amino-6-(D-ribitylamino)uracil from GTP
Step 1 of 4: GTP cyclohydrolase-2, gene ribA (Sde_3450), UniProt Q21F24, EC 3.5.4.25
  GTP + 4 H2O = 2,5-diamino-6-hydroxy-4-(5-phosphoribosylamino)-pyrimidine + formate + 2 phosphate + 3 H(+) [RHEA:23704]
  Cofactors: Zn(2+)
  Evidence for the pathway: by sequence model

Sub-pathway: riboflavin from 2-hydroxy-3-oxobutyl phosphate and 5-amino-6-(D-ribitylamino)uracil
Step 1 of 2: 6,7-dimethyl-8-ribityllumazine synthase, gene ribH (Sde_3455), UniProt Q21F19, EC 2.5.1.78
  (2S)-2-hydroxy-3-oxobutyl phosphate + 5-amino-6-(D-ribitylamino)uracil = 6,7-dimethyl-8-(1-D-ribityl)lumazine + phosphate + 2 H2O + H(+) [RHEA:26152]
  Function: Catalyzes the formation of 6,7-dimethyl-8-ribityllumazine by condensation of 5-amino-6-(D-ribitylamino)uracil with 3,4-dihydroxy-2-butanone 4-phosphate. This is the penultimate step in the biosynthesis of riboflavin.
  Evidence for the pathway: by sequence model
